Compound: 3-[(1E,4R)-4-Hydroxycyclohex-2-en-1-ylidene]-2-oxopropanoate
KEGG compound C21085

## Properties
Formula: C9H10O4
Exact mass: 182.0579
Mol weight: 182.17

## Reactions
3-[(4R)-4-Hydroxycyclohexa-1,5-dien-1-yl]-2-oxopropanoate <=> 3-[(1E,4R)-4-Hydroxycyclohex-2-en-1-ylidene]-2-oxopropanoate (R11065, EC 5.3.3.19)
3-[(1E,4R)-4-Hydroxycyclohex-2-en-1-ylidene]-2-oxopropanoate <=> (3E)-3-[(1R,5R,6S)-5-Hydroxy-7-oxabicyclo[4.1.0]heptan-2-ylidene]-2-oxopropanoate (R11066)

## Pathways
Biosynthesis of various antibiotics (map00998)
Metabolic pathways (map01100)
Biosynthesis of secondary metabolites (map01110)

## Modules
Bacilysin biosynthesis, prephenate => bacilysin (M00787)

## Cross-references
PubChem: 310920466
